Text mining of the figure suggests these Homo sapiens genes: MAPK11, MAPK12, NR1H3, MAPK13, MAPK1, MAPK14, MAPK3, MAPK8, CFD, MAPK9, ACE2, ACE, MAPK10

Caption: Myocardial injury activated the AT1R/p38 MAPK pathway that disrupted the ACE/ACE2 ratio and further imbalanced ACE-Ang II-AT1R and ACE2-Ang(1-7)-Mas axes, including increases in ACE, Ang II, and AT1R and decreases in ACE2, Ang(1-7) and Mas. Moreover, increasing Ang II and decreasing Ang(1-7) synergistically inhibited LXR-α expression. Consequently, the decrease in LXR-α further activated the AT1R/p38 MAPK pathway. This signalling created a positive feedback loop that amplified AT1R/p38 MAPK signalling, thereby disrupting the RAS balance and inducing cardiac fibrosis. Interestingly, PFD activated LXR-α expression, inhibited the AT1R/p38 MAPK pathway, and balanced the RAS in this rat model of cardiac fibrosis.
Paper: Pirfenidone controls the feedback loop of the AT1R/p38 MAPK/renin-angiotensin system axis by regulating liver X receptor-α in myocardial infarction-induced cardiac fibrosis. Chunmei Li, et al. Sci Rep. 2017;7:40523. PMC5238375, F2
Pathway figure: Pirfenidone controls the feedback loop of the AT1R/p38 MAPK/renin-angiotensin system axis by regulating liver X receptorA in myocardial infarction-induced cardiac fibrosis
